ModelSEED biochemistry: EC 1.21.1

2 reactions.

rxn23647 | iodotyrosine deiodinase | 2 NADP + L-Tyrosine + 2 I- <=> 2 NADPH + L-Diiodotyrosine | EC 1.21.1.1, 1.22.1.1; KEGG R10059; MetaCyc RXN-13402; Rhea 32479, 32480, 32481, 32482
rxn03588 | 4-chlorobenzoyl-CoA:NADP+ oxidoreductase (halogenating) | NADP + Cl- + 4-Chlorobenzoyl-CoA <=> NADPH + 2,4-Dichlorobenzoyl-CoA | EC 1.21.1.2, 1.3.1.63; KEGG R05276; MetaCyc 1.3.1.63-RXN; Rhea 23076, 23077, 23078, 23079; also called 2,4-dichlorobenzoyl-CoA reductase